Melatonin
Ovis aries, Comparative Toxicogenomics Database, MeSH D008550

Effects on cell and tissue processes:
- Melatonin results in decreased cell death, in Brain (PMID 17237714)
